Pathway figure: Dutasteride-mediated ERB activation pathway in BPH-derived epithelial cells
Paper: Opposing Effects of Cyclooxygenase-2 (COX-2) on Estrogen Receptor β (ERβ) Response to 5α-Reductase Inhibition in Prostate Epithelial Cells. Teresa T. Liu, et al. J Biol Chem. 2016 Jul 8;291(28):14747-14760. PMC4938192, FIGURE 10
Automatic matches of the figure's words to Homo sapiens gene names (unchecked): ESR2, TGFB2, TGFB3, TGFB1

Caption: Dutasteride-mediated ERβ activation pathway in BPH-derived epithelial cells. See text for details.
